Pathway figure: Purine nucleotide biosynthesis
Paper: Fragment-Based Approach to Targeting Inosine-5′-monophosphate Dehydrogenase (IMPDH) from Mycobacterium tuberculosis. Ana Trapero, et al. J Med Chem. 2018 Apr 12;61(7):2806-2822. PMC5900554, F1

Caption: Purine nucleotide biosynthesis. The commonly occurring guanine nucleotide biosynthetic and salvage reactions are shown, as is the adenine nucleotide biosynthetic pathway. The IMPDH reaction is boxed. NK, nucleoside kinase; HPRT, hypoxanthine phosphoribosyl transferase; XPRT, xanthine phosphoribosyl transferase; GPRT, guanine phosphoribosyl transferase; GMPS, guanosine 5′-monophosphate synthetase; GMPR, guanosine 5′-monophosphate reductase; ADSS, adenylosuccinate synthetase; ADSL, adenylosuccinate lyase.
